zic4 (ZFIN:ZDB-GENE-040622-4)
GO-CAM causal activity model. Organism: Danio rerio.

Annotated activities:
- zic4 acts causally upstream of or within cell proliferation in hindbrain [genetic interaction: PMID 18191121]
- zic4 acts causally upstream of or within hindbrain development [mutant phenotype: PMID 18191121]
- zic4 acts causally upstream of or within fourth ventricle development [mutant phenotype: PMID 18191121]